Organism: Homo sapiens

Regulation collected from pathway and interaction resources:
INSR (Insulin receptor) acts on [this gene product] [HPRD, HPRD-phos, PhosphoPoint, PhosphoSite, REACH, SIGNOR, Sparser, iPTMnet, phosphoELM; PMID 1648089, 8463311, 1956339]
ACP1 (Low molecular weight phosphotyrosine protein phosphatase) acts on [this gene product] [DEPOD, HPRD; PMID 1304913]
PPARA (Peroxisome proliferator-activated receptor alpha) activates [this gene product] [SPIKE; PMID 20813756]
PPARG (Peroxisome proliferator-activated receptor gamma) activates [this gene product] [SPIKE, Wang; PMID 20592862]
Signalling regulators without a cited paper, each activates [this gene product]: FOS, JUN, NEK6, RXRA, RXRB, RXRG [Wang]
PPARG (Peroxisome proliferator-activated receptor gamma) induces transcription of [this gene product] [ARACNe-GTEx, ExTRI, GEREDB, KEGG, NTNU.Curated, ReMap, SIGNOR, TRRUST, DoRothEA confidence A; PMID 10425206, 10935488, 11574398, 16854242, 17322100, 20160124, 20656057, 21047783, 23805908, 8943212, 9831621]
AEBP1 (Adipocyte enhancer-binding protein 1) represses transcription of [this gene product] [ExTRI, GOA; PMID 15654748, 16538615]
CEBPA (CCAAT/enhancer-binding protein alpha) induces transcription of [this gene product] [ExTRI, NTNU.Curated; PMID 15110775, 15158467]
PPARA (Peroxisome proliferator-activated receptor alpha) induces transcription of [this gene product] [ExTRI, NTNU.Curated, TRRUST, DoRothEA confidence D; PMID 17541509, 19717768]
AEBP2 (Zinc finger protein AEBP2) represses transcription of [this gene product] [GOA; PMID 10329662]
ASXL1 (Polycomb group protein ASXL1) induces transcription of [this gene product] [TRRUST; PMID 21047783]
E2F4 (Transcription factor E2F4) regulates transcription of [this gene product] [HTRIdb; PMID 17531812]
FOXO1 (Forkhead box protein O1) induces transcription of [this gene product] [ExTRI, GEREDB, NTNU.Curated, TRRUST, DoRothEA confidence D; PMID 20102700]
hsa-miR-369-5p targets the mRNA of [this gene product] [miRTarBase; PMID 21660946]
hsa-miR-455-3p targets the mRNA of [this gene product] [miRTarBase; PMID 31638263]
Phosphorylation at Tyr20 by INSR [HPRD, KEA, PhosphoSite, REACH, SIGNOR, Sparser, phosphoELM; PMID 1648089, 8463311, 1956339]
Binding partners, no direction known: LIPE [BioGRID, HINT, HPRD, Lit-BM-17; PMID 15456755, 17785468, 10318917]; VIM [HPRD, Lit-BM-17, SPIKE; PMID 16169070, 21900206]

Intercellular roles and location: intracellular, receptor

Target: FABP4
Identifier: P15090
Protein name: Fatty acid-binding protein, adipocyte